MNXR174483: Achromobacter iophagus collagenase

Reaction: Collagens = Peptides
Not balanced or not checked.
EC numbers: 3.4.24.3 (microbial collagenase)

The same reaction in each source database:
- ModelSEED rxn18146 (Achromobacter iophagus collagenase; 3.4.24.3-RXN.c; Clostridium histolyticum collagenase; Clostridium histolyticum proteinase A; MMP-1; MMP-8; aspergillopeptidase C; azocollase; clostridiopeptidase A; clostridiopeptidase I; clostridiopeptidase II; collagen peptidase; collagen protease; collagenase; collagenase A; collagenase I; collagenase MMP-1; interstitial collagenase; kollaza; matirx metalloproteinase-18; matrix metalloproteinase-1; matrix metalloproteinase-8; metallocollagenase; metalloproteinase-1; microbial collagenase; nucleolysin; soycollagestin): Collagens = Peptides
